MNXR134035: reaction in the MetaNetX namespace

Reaction: Succinylserine + H2O = 2 H(+) + succinate + L-serine
Mass and charge balanced.
Compounds:
- Succinylserine (MNXM164982; chebi:176470), C7H11NO6, charge 0, SMILES O=C(O)CCC(=O)N[C@@H](CO)C(=O)O
- H2O (WATER; mnx:WATER), H2O, charge 0, SMILES [H]O[H]
- H(+) (MNXM1; mnx:PROTON), H, charge 1, SMILES [H+]
- succinate (MNXM25; chebi:30031), C4H4O4, charge -2, SMILES O=C([O-])CCC(=O)[O-]
- L-serine (MNXM737787; chebi:33384), C3H7NO3, charge 0, SMILES [NH3+][C@@H](CO)C(=O)[O-]
EC numbers: 3.5.1

The same reaction in each source database:
- SABIO-RK 9827: H2O + N-Succinyl-L-serine = L-Serine + Succinate
